MKK1 (SGD:S000005757)
GO-CAM causal activity model. Organism: Saccharomyces cerevisiae S288C.

Annotated activities:
- MKK1 has MAP kinase kinase activity [PMID 8386320]
- MKK1 acts in cell integrity MAPK cascade [PMID 8386320]
- MKK1 acts in signal transduction [PMID 8386320]
- MKK1 acts in regulation of fungal-type cell wall organization [PMID 8386320]
- MKK1 acts in pexophagy [PMID 20385774]
- MKK1 has protein kinase activity [PMID 16319894]
Other statements:
- MKK1 (located in cellular bud neck) [PMID 12361575]
- MKK1 (located in cellular bud neck) [PMID 23924898]
- MKK1 (located in cellular bud tip) [PMID 23924898]
- MKK1 (located in cytoplasm) [PMID 12361575]
- MKK1 (located in mating projection tip) [PMID 12361575]